A human disease entry

## Genes
B3GAT3 (beta-1,3-glucuronyltransferase 3)

## Pathways
Glycosaminoglycan biosynthesis - chondroitin sulfate / dermatan sulfate (hsa00532)
Glycosaminoglycan biosynthesis - heparan sulfate / heparin (hsa00534)

## Networks
Glycosaminoglycan biosynthesis (nt06029)

The disease described above: Multiple joint dislocations, short stature, craniofacial dysmorphism, and congenital heart defects
KEGG disease H01498
Also called: Larsen-like syndrome
Category: Inherited metabolic disorder

Multiple joint dislocations, short stature, craniofacial dysmorphism, and congenital heart defects (JDSSDHD), also termed Larsen-like syndrome, is an autosomal recessive disease that is caused by the mutations in the B3GAT3. B3GAT3 encodes key enzyme involving in glycosaminoglycan biosyntheses. The mutation results in decreased levels of dermatan sulfate, chondroitin sulfate, and heparan sulfate proteoglycans. The affected individuals showed dysmorphic faces, bilateral dislocations of the elbows, hips, and knees, and short stature, as well as cardiovascular defects.

## Parent group
Larsen syndrome

## Classification
Human diseases in ICD-11 classification > 20 Developmental anomalies > Multiple developmental anomalies or syndromes > LD24  Syndromes with skeletal anomalies as a major feature
Pathway-based classification of diseases > Glycan/glycoprotein metabolism > nt06029  Glycosaminoglycan biosynthesis

## Cross-references
ICD-11: LD24.E
MeSH: C563914
OMIM: 245600

## References
Baasanjav S et al. Faulty initiation of proteoglycan synthesis causes cardiac and joint defects. Am J Hum Genet 89:15-27 (2011) doi:10.1016/j.ajhg.2011.05.021
von Oettingen JE et al. Skeletal dysplasia, global developmental delay, and multiple congenital anomalies in a 5-year-old boy-report of the second family with B3GAT3 mutation and expansion of the phenotype. Am J Med Genet A 164A:1580-6 (2014) doi:10.1002/ajmg.a.36487
